XMP biosynthesis via salvage pathway in Streptococcus pneumoniae serotype 2 (strain D39 / NCTC 7466)

Class: Purine metabolism

Sub-pathway: XMP from xanthine
Step 1 of 1: Xanthine phosphoribosyltransferase, gene xpt (SPD_1628), UniProt Q04IV9, EC 2.4.2.22
  XMP + diphosphate = xanthine + 5-phospho-alpha-D-ribose 1-diphosphate [RHEA:10800]
  Location: Cytoplasm
  Function: Converts the preformed base xanthine, a product of nucleic acid breakdown, to xanthosine 5'-monophosphate (XMP), so it can be reused for RNA or DNA synthesis.
  Evidence for the pathway: by sequence model
